MNXR196178: ditrans,hexacis-nonaprenyl-diphosphate:isopentenyl-diphosphate nonaprenylcistransferase

Reaction: diphosphate (MNXM11) + di-trans,poly-cis-Decaprenyl diphosphate (MNXM1371342) = ditrans,polycis-nonaprenyl diphosphate (MNXM1371157) + isopentenyl diphosphate (MNXM83)
Mass and charge balanced.
Compounds:
- diphosphate (MNXM11; chebi:33019), HO7P2, charge -3, SMILES [H]OP(=O)([O-])OP(=O)([O-])[O-]
- di-trans,poly-cis-Decaprenyl diphosphate (MNXM1371342; keggC:C04509), C50H84O7P2, charge 0, SMILES CC(C)=CCC/C(C)=C/CC/C(C)=C/CC/C(C)=C\CC/C(C)=C\CC/C(C)=C\CC/C(C)=C\CC/C(C)=C\CC/C(C)=C\CC/C(C)=C\COP(=O)(O)OP(=O)(O)O
- ditrans,polycis-nonaprenyl diphosphate (MNXM1371157; chebi:81089), C45H76O7P2, charge 0, SMILES CC(C)=CCC/C(C)=C/CC/C(C)=C/CC/C(C)=C\CC/C(C)=C\CC/C(C)=C\CC/C(C)=C\CC/C(C)=C\CC/C(C)=C\COP(=O)(O)OP(=O)(O)O
- isopentenyl diphosphate (MNXM83; chebi:128769), C5H9O7P2, charge -3, SMILES C=C(C)CCOP(=O)([O-])OP(=O)([O-])[O-]
EC numbers: 2.5.1.-

The same reaction in each source database:
- KEGG R08753 (ditrans,hexacis-nonaprenyl-diphosphate:isopentenyl-diphosphate nonaprenylcistransferase): di-trans,poly-cis-Nonaprenyl diphosphate + Isopentenyl diphosphate <=> di-trans,poly-cis-Decaprenyl diphosphate + Diphosphate
